# 6-Hydroxyluteolin
KEGG compound C10072
Also called: 5,6,7,3',4'-Pentahydroxyflavone

[Properties]
  Formula: C15H10O7
  Exact mass: 302.0427
  Mol weight: 302.23

[Classification]
  Lipids > PK  Polyketides > PK12 Flavonoids > PK1211 Flavones and Flavonols
  Phytochemical compounds > Flavonoids > Flavonoids > Flavones

[Cross-references]
  CAS: 18003-33-3
  PubChem: 12258
  LIPIDMAPS: LMPK12111229
  KNApSAcK: C00003884
  NIKKAJI: J475.440I
